SMC3: innate immunity interactions
Curated in InnateDB. Organism: Homo sapiens.

CDK2 physically associates with SMC3 (physical association). coimmunoprecipitation, embryonic stem cell line, PMID 21319273
EEB physically associates with SMC3 (physical association). anti bait coimmunoprecipitation, epithelial cell, prostate gland, PMID 24457600
RNF2 (RING1B) physically associates with SMC3 (physical association). anti bait coimmunoprecipitation, epithelial cell, prostate gland, PMID 24457600
SUZ12 physically associates with SMC3 (physical association). anti bait coimmunoprecipitation, epithelial cell, prostate gland, PMID 24457600